MNXR119871: reaction in the MetaNetX namespace

Reaction: Histidyltryptophyldiketopiperazine (MNXM1100391) + dimethylallyl diphosphate (MNXM132) = Roquefortine D (MNXM1100613) + diphosphate (MNXM11)
Mass and charge balanced.
Compounds:
- Histidyltryptophyldiketopiperazine (MNXM1100391; keggC:C22162), C17H17N5O2, charge 0, SMILES O=C1NC(CC2=CNC3=CC=CC=C23)C(=O)NC1CC1=CNC=N1
- dimethylallyl diphosphate (MNXM132; chebi:57623), C5H9O7P2, charge -3, SMILES CC(C)=CCOP(=O)([O-])OP(=O)([O-])[O-]
- Roquefortine D (MNXM1100613; chebi:212059), C22H25N5O2, charge 0, SMILES C=CC(C)(C)C12CC3C(=O)NC(CC4=CN=CN4)C(=O)N3C1NC1=CC=CC=C12
- diphosphate (MNXM11; chebi:33019), HO7P2, charge -3, SMILES [H]OP(=O)([O-])OP(=O)([O-])[O-]
EC numbers: 2.5.1; 2.5.1.-

The same reaction in each source database:
- KEGG R12437: Histidyltryptophyldiketopiperazine + Dimethylallyl diphosphate <=> Roquefortine D + Diphosphate
- MetaCyc RXN-16126: histidyltryptophyldiketopiperazine + prenyl diphosphate => roquefortine D + diphosphate
- ModelSEED rxn42622: DMAPP + HTD = PPi + H+ + roquefortine D
